MTHFD1: innate immunity interactions
Curated in InnateDB. Organism: Homo sapiens.

- ADRB2 interacts with MTHFD1 (physical association). coimmunoprecipitation, epithelial cell, embryonic kidney cell line, PMID 23798571; affinity chromatography technology, PMID 23798571
- Ubiquitination reaction involving MTHFD1 and UBB (ubiquitination reaction). ubiquitinase assay, T cell, T-lymphocyte cell line, PMID 24816145